A drug

Properties:
- Component: Bifidobacterium, Lactomin

Efficacy:
- Intestinal regulator

The drug described above: Bifidobacterium and lactomin
KEGG drug D08700
Also called: Biosmin (TN)

Classification:
- Therapeutic category of drugs in Japan > 2  Agents affecting individual organs > 23  Digestive organ agents > 231  Antidiarrheals, intestinal regulators > 2316  Probiotics

Comment:
- Therapeutic category: 2316
- Product: D08700<JP>

Cross-references:
- PubChem: 96025383
